EC 1.5.1.28: Opine dehydrogenase (BRENDA)
Reaction: (2S)-2-{[1-(R)-Carboxyethyl]amino}pentanoate + NAD+ + H2O = L-2-aminopentanoic acid + pyruvate + NADH + H+
Class: Oxidoreductases > Acting on the CH-NH group of donors > With NAD+ or NADP+ as acceptor
Synonyms: ODH, Dehydrogenase, opine, N-(1-D-Carboxyethyl)-L-norvaline dehydrogenase, N-[1-(R)-(Carboxy)ethyl]-(S)-norvaline: NAD+ oxidoreductase (L-norvaline forming), OpDH
MetaCyc pathways: pyruvate fermentation to opines

Protein in Arthrobacter sp.: studied in [Britton 1998, Asano 1989, Kato 1996, Asano 1998, Dairi 1995]
Natural substrates and products in Arthrobacter sp.: the physiological role of this enzyme may be the degradation of opines of plant origin to yield NADH rather than the synthesis of the opines. The products 2-keto acid and L-amino acid can support the growth of the microorganism [Dairi 1995]
Substrates and products in Arthrobacter sp.: Gly + pyruvate + NADH <=> N-(carboxymethyl)-D-alanine + NAD+ (5.3% of the activity with L-Met) [Asano 1989]; L-Ala + pyruvate + NADH <=> N-[1-(R)-(Carboxy)ethyl]-(S)-Ala + NAD+ (67% of the activity with L-Met) [Asano 1989]; L-Asp + pyruvate + NADH <=> N-[1-(R)-(Carboxy)ethyl]-(S)-Asp + NAD+ (1.2% of the activity with L-Met) [Asano 1989]; L-Cys + pyruvate + NADH <=> N-[1-(R)-(Carboxy)ethyl]-(S)-Cys + NAD+ (39% of the activity with L-Met) [Asano 1989]; L-Ile + pyruvate + NADH <=> N-[1-(R)-(Carboxy)ethyl]-(S)-Ile + NAD+ (94% of the activity with L-Met) [Asano 1989]; L-Leu + pyruvate + NADH <=> N-[1-(R)-(Carboxy)ethyl]-(S)-Leu + NAD+ (89% of the activity with L-Met) [Asano 1989]; L-Met + 2-oxobutanoate + NADH <=> ? (11% of the activity with pyruvate) [Asano 1989]; L-Met + 2-oxohexanoate + NADH <=> ? (2.1% of the activity with pyruvate) [Asano 1989]; L-Met + glyoxylate + NADH <=> ? (11% of the activity with pyruvate) [Asano 1989]; L-Met + hydroxypyruvate + NADH <=> ? (6.1% of the activity with pyruvate) [Asano 1989]; L-Met + oxaloacetate + NADH <=> ? (30% of the activity with pyruvate) [Asano 1989]; L-Met + pyruvate + NADH <=> N-[1-(R)-(Carboxy)ethyl]-(S)-Met + NAD+ [Asano 1989]; L-Phe + pyruvate + NADH -> N-[1-(R)-(Carboxy)ethyl]-(S)-Phe + NAD+ (91% of the activity with L-Met) [Asano 1989]; L-Ser + pyruvate + NADH <=> N-[1-(R)-(Carboxy)ethyl]-(S)-Ser + NAD+ (39% of the activity with L-Met) [Asano 1989]; L-Thr + pyruvate + NADH <=> N-[1-(R)-(Carboxy)ethyl]-(S)-Thr + NAD+ (50% of the activity with L-Met) [Asano 1989]; L-Val + pyruvate + NADH <=> N-[1-(R)-(Carboxy)ethyl]-(S)-Val + NAD+ (92% of the activity with L-Met) [Asano 1989]; (R,S)-2,3-Diaminopropionic acid + pyruvate + NADH -> ? (9.67% of the activity with S: (S)-norvaline) [Kato 1996]; (R,S)-3-Aminobutanoate + pyruvate + NADH -> N-[1-(R)-(Carboxy)ethyl]-(R,S)-3-aminobutanoate + NAD+ (0.68% of the activity with (S)-norvaline) [Kato 1996]; (S)-2-aminobutyric acid + pyruvate + NADH -> N-[1-(R)-(carboxy)ethyl]-(S)-2-aminobutyric acid + NAD+ (83.7% of the activity with (S)-norvaline) [Kato 1996]; (S)-Norleucine + pyruvate + NADH -> N-[1-(R)-(Carboxy)ethyl]-norleucine + NAD+ (72.5% of the activity with (S)-norvaline) [Kato 1996]; (S)-Norvaline + pyruvate + NADH -> N-[1-(R)-(Carboxy)ethyl]-(S)-norvaline + NAD+ [Kato 1996]; (S)-Phenylalaninol + pyruvate + NADH -> N-[1-(R)-(Carboxy)ethyl]-(S)-phenylalaninol + NAD+ (0.63% of the activity with (S)-norvaline) [Kato 1996]; (S)-Phenylglycine + pyruvate + NADH -> N-[1-(R)-(Carboxy)ethyl]-(S)-phenylglycine + NAD+ (4.4% of the activity with (S)-norvaline) [Kato 1996]
Substrates and products in Arthrobacter sp.: beta-Chloro-(S)-Ala + pyruvate + NADH -> N-[1-(R)-(Carboxy)ethyl]-(S)-beta-chloroalanine + NAD+ (53.1% of the activity with (S)-norvaline) [Kato 1996]; L-Ala + pyruvate + NADH -> N-[1-(R)-(Carboxy)ethyl]-(S)-Ala + NAD+ (16.0% of the activity with (S)-norvaline) [Kato 1996]; L-Ile + pyruvate + NADH -> N-[1-(R)-(Carboxy)ethyl]-(S)-Ile + NAD+ (22.3% of the activity with (S)-norvaline) [Kato 1996]; L-Leu + pyruvate + NADH -> N-[1-(R)-(Carboxy)ethyl]-(S)-Leu + NAD+ (21.2% of the activity with (S)-norvaline) [Kato 1996]; L-Met + pyruvate + NADH -> N-[1-(R)-(Carboxy)ethyl]-(S)-Met + NAD+ (23.9% of the activity with (S)-norvaline) [Kato 1996]; L-Phe + pyruvate + NADH -> N-[1-(R)-(Carboxy)ethyl]-(S)-Phe + NAD+ (21.7% of the activity with (S)-norvaline) [Kato 1996]; L-Val + pyruvate + NADH -> N-[1-(R)-(Carboxy)ethyl]-(S)-Val + NAD+ (21.9% of the activity with (S)-norvaline) [Kato 1996]; O-Acetyl-(S)-Ser + pyruvate + NADH -> N-[1-(R)-(Carboxy)ethyl]-(S)-O-acetyl-Ser + NAD+ (35.8% of the activity with (S)-norvaline) [Kato 1996]; O-phospho-(S)-Ser + pyruvate + NADH + H+ <=> N-[1-(R)-(carboxy)ethyl]-(S)-O-phospho-Ser + NAD+ [Kato 1996]; p-Phospho-(S)-Tyr + pyruvate + NADH -> N-[1-(R)-(Carboxy)ethyl]-(R,S)-p-phospho-(S)-Tyr + NAD+ (0.64% of the activity with (S)-norvaline) [Kato 1996]; phospho-(S)-Ser + pyruvate + NADH -> N-[1-(R)-(Carboxy)ethyl]-phospho-Ser + NAD+ (15.8% of the activity with (S)-norvaline) [Kato 1996]
Cofactors in Arthrobacter sp.: NADH [Britton 1998, Asano 1989, Kato 1996, Asano 1998, Dairi 1995]
Activators (+) in Arthrobacter sp.: NADH [Britton 1998, Asano 1989, Kato 1996, Asano 1998, Dairi 1995]
Inhibitors (-) in Arthrobacter sp.: 5,5'-dithiobis(2-nitrobenzoic acid) (0.13 mM, complete inhibition) [Asano 1989]; Ag+ (0.13 mM, complete inhibition) [Asano 1989]; Cd2+ (0.13 mM, complete inhibition) [Asano 1989]; Co2+ [Asano 1989]; Cu2+ (0.13 mM, complete inhibition) [Asano 1989]; Fe2+ [Asano 1989]; Hg2+ (0.13 mM, complete inhibition) [Asano 1989]; Mn2+ [Asano 1989]; N-[1-S-(Carboxy)ethyl]-(S)-Phe [Asano 1989]; NEM (0.13 mM, complete inhibition) [Asano 1989]; Ni2+ (0.13 mM, complete inhibition) [Asano 1989]; Pb2+ [Asano 1989]; PCMB [Asano 1989]; Zn2+ [Asano 1989]
KM in Arthrobacter sp.: 2.5 mM for L-Cys (pyruvate and NADH as cosubstrates) [Asano 1989]; 2.9 mM for L-Leu [Asano 1989]; 3 mM for pyruvate (L-Met and NADH as cosubstrate) [Asano 1989]; 3.5 mM for oxaloacetate (L-Met and NADH as cosubstrate) [Asano 1989]; 3.6 mM for L-Ser (pyruvate and NADH as cosubstrates) [Asano 1989]; 4.1 mM for L-Met (pyruvate and NADH as cosubstrates) [Asano 1989]; 5.1 mM for L-Ala (pyruvate and NADH as cosubstrates) [Asano 1989, Kato 1996]; 6.2 mM for L-Ile (pyruvate and NADH as cosubstrates) [Asano 1989]; 7.4 mM for L-Thr (pyruvate and NADH as cosubstrates) [Asano 1989]; 7.5 mM for L-Phe (pyruvate and NADH as cosubstrates) [Asano 1989]; 8.8 mM for glyoxylate (L-Met and NADH as cosubstrate) [Asano 1989]; 28 mM for 2-Oxohexanoate (L-Met and NADH as cosubstrate) [Asano 1989]; 2.17 mM for (S)-norvaline (pyruvate and NADH as cosubstrates) [Kato 1996]; 2.9 mM for L-Leu (pyruvate and NADH as cosubstrates) [Kato 1996]; 3 mM for L-Val (pyruvate and NADH as cosubstrates) [Kato 1996]; 3.19 mM for beta-chloro-(S)-alanine (pyruvate and NADH as cosubstrates) [Kato 1996]; 3.72 mM for (S)-norleucine (pyruvate and NADH as cosubstrates) [Kato 1996]; 5.94 mM for O-acetyl-(S)-Ser (pyruvate and NADH as cosubstrates) [Kato 1996]; 8.7 mM for L-Phe (pyruvate and NADH as cosubstrates) [Kato 1996]; 8.7 mM for O-phospho-(S)-Ser (pyruvate and NADH as cosubstrates) [Kato 1996]; 11.9 mM for (R,S)-2,3-diaminopropionic acid (pyruvate and NADH as cosubstrates) [Kato 1996]; 20 mM for (S)-2-aminobutanoate (pyruvate and NADH as cosubstrates) [Kato 1996]; 28.3 mM for L-phenylglycine (pyruvate and NADH as cosubstrates) [Kato 1996]
Subunits in Arthrobacter sp.: dimer [Asano 1989]; dimer (2 * 37935, calculation from nucleotide sequence) [Asano 1998]; dimer (2 * 37000, SDS-PAGE) [Dairi 1995]
Molecular weight in Arthrobacter sp.: 70000 Da (gel filtration) [Asano 1989]; 37935 Da (2 * 37935, calculation from nucleotide sequence) [Asano 1998]; 37000 Da (2 * 37000, SDS-PAGE) [Dairi 1995]
pH optimum in Arthrobacter sp.: 8 (amine-forming reaction) [Asano 1989]; 10 (oxidative deamination) [Asano 1989]
Temperature optimum in Arthrobacter sp.: 55 °C [Asano 1989]
pH stability in Arthrobacter sp.: 5-9.5 (30°C, 1 h less than 15% loss of activity) [Asano 1989]
Thermal stability in Arthrobacter sp.: 30 °C (pH 5.0-9.5, 1 h, less than 15% loss of activity) [Asano 1989]; 37 °C (pH 8.0, 10 min, stable) [Asano 1989]; 50 °C (pH 8.0, 10 min, 20% loss of activity) [Asano 1989]; 52 °C (pH 8.0, 10 min, 50% loss of activity) [Asano 1989]
Cloning in Arthrobacter sp.: expression in Escherichia coli [Asano 1998, Dairi 1995]
Names used in Arthrobacter sp.: N-(1-D-Carboxyethyl)-L-norvaline dehydrogenase [Britton 1998]; N-[1-(R)-(Carboxy)ethyl]-(S)-norvaline: NAD+ oxidoreductase (L-norvaline forming) [Kato 1996]; ODH [Kato 1996]

Protein in Arthrobacter sp. 1C: studied in [Britton 1998, Asano 1989, Kato 1996]
Substrates and products in Arthrobacter sp. 1C: L-Ile + pyruvate + NADH <=> N-[1-(R)-(Carboxy)ethyl]-(S)-Ile + NAD+ (94% of the activity with L-Met) [Asano 1989]; L-Leu + pyruvate + NADH <=> N-[1-(R)-(Carboxy)ethyl]-(S)-Leu + NAD+ (89% of the activity with L-Met) [Asano 1989]; L-Met + pyruvate + NADH <=> N-[1-(R)-(Carboxy)ethyl]-(S)-Met + NAD+ [Asano 1989]; L-Phe + pyruvate + NADH -> N-[1-(R)-(Carboxy)ethyl]-(S)-Phe + NAD+ (91% of the activity with L-Met) [Asano 1989]; L-Val + pyruvate + NADH <=> N-[1-(R)-(Carboxy)ethyl]-(S)-Val + NAD+ (92% of the activity with L-Met) [Asano 1989]; (S)-2-aminobutyric acid + pyruvate + NADH -> N-[1-(R)-(carboxy)ethyl]-(S)-2-aminobutyric acid + NAD+ (83.7% of the activity with (S)-norvaline) [Kato 1996]; (S)-Norleucine + pyruvate + NADH -> N-[1-(R)-(Carboxy)ethyl]-norleucine + NAD+ (72.5% of the activity with (S)-norvaline) [Kato 1996]; (S)-Norvaline + pyruvate + NADH -> N-[1-(R)-(Carboxy)ethyl]-(S)-norvaline + NAD+ [Kato 1996]; beta-Chloro-(S)-Ala + pyruvate + NADH -> N-[1-(R)-(Carboxy)ethyl]-(S)-beta-chloroalanine + NAD+ (53.1% of the activity with (S)-norvaline) [Kato 1996]; O-Acetyl-(S)-Ser + pyruvate + NADH -> N-[1-(R)-(Carboxy)ethyl]-(S)-O-acetyl-Ser + NAD+ (35.8% of the activity with (S)-norvaline) [Kato 1996]

Protein in Mytilus galloprovincialis: studied in [Vazquez-Dorado 2013]
Source tissue in Mytilus galloprovincialis: adductor muscle [Vazquez-Dorado 2013]; digestive gland [Vazquez-Dorado 2013]
Cloning in Mytilus galloprovincialis: expressed in Escherichia coli JM109 cells [Vazquez-Dorado 2013]
Names used in Mytilus galloprovincialis: OpDH [Vazquez-Dorado 2013]

Protein in Monosiga brevicollis / Nematostella vectensis: studied in [Harcet 2013]
Natural substrates and products in Monosiga brevicollis / Nematostella vectensis: amino acid + pyruvate + NADH + H+ -> opine + NAD+ + H2O [Harcet 2013]
Cofactors in Monosiga brevicollis / Nematostella vectensis: NADH [Harcet 2013]
Subunits in Monosiga brevicollis / Nematostella vectensis: monomer [Harcet 2013]
Names used in Monosiga brevicollis / Nematostella vectensis: OpDH [Harcet 2013]

Protein in no activity in Amphimedon queenslandica: studied in [Harcet 2013]

References:
[Britton 1998] Britton, K.L.; Rogers, H.F.; Asano, Y.; Dairi, T.; Kato, Y.; Stillman, T.J. Crystallization of Arthrobacter sp. strain 1C N-(1-D-carboxyethyl)-L-norvaline dehydrogenase and its complex with NAD+ (1998), Acta Crystallogr. Sect. D, 54, 124-126.
[Asano 1989] Asano, Y.; Yamaguchi, K.; Kondo, K. A new NAD+-dependent opine dehydrogenase from Arthrobacter sp. strain 1C (1989), J. Bacteriol., 171, 4466-4471.
[Kato 1996] Kato, Y.; Yamada, H.; Asano, Y. Stereoselective synthesis of opine-type secondary amine carboxylic acids by a new enzyme opine dehydrogenase. Use of recombinant enzymes (1996), J. Mol. Catal. , B Enzym., 1, 151-160.
[Asano 1998] Asano, Y. A japanese screening approach: selection of an opine dehydrogenase and alkaline D-peptidase (1998), Stud. Org. Chem., 53, 19-28.
[Dairi 1995] Dairi, T.; Asano, Y. Cloning, nucleotide sequencing, and expression of an opine dehydrogenase gene from Arthrobacter sp. strain 1C (1995), Appl. Environ. Microbiol., 61, 3169-3171.
[Vazquez-Dorado 2013] Vazquez-Dorado, S.; de Carlos, A.; Comesana, A.S.; Sanjuan, A. Phylogenetic comparison of opine dehydrogenase sequences from marine invertebrates (2013), Biochem. Genet., 51, 154-165.
[Harcet 2013] Harcet, M.; Perina, D.; Plese, B. Opine dehydrogenases in marine invertebrates (2013), Biochem. Genet., 51, 666-676.